One subsystem of iEKO11_1354, a genome-scale metabolic model of Escherichia coli KO11FL: 2 reactions and 6 genes.

- Periplasmic lipid A binding protein + 1' Phosphoethanolamin lipidIVa => 1' Phosphoethanolamin lipidIVa in the periplasm. Phosphoethanolamine lipid IVa transport via vector periplasm to extracellular, encoded by (EKO11_0517 and EKO11_4052 and EKO11_4051) or (EKO11_0517 and EKO11_4052 and EKO11_4051 and EKO11_0519).
- 1' Phosphoethanolamin lipidIVa [periplasm] => Periplasmic lipid A binding protein [periplasm] + 1' Phosphoethanolamin lipidIVa [extracellular space]. Phosphoethanolamine lipid IVa transport via vector periplasm to extracellular, encoded by EKO11_3858 and EKO11_3225.

Genes: EKO11_0517, EKO11_4052, EKO11_4051, EKO11_0519, EKO11_3858, EKO11_3225

Subsystem: Lipopolysaccharide Biosynthesis Recycling